# bifunctional N-acetylglutamate synthase/kinase
KEGG ortholog K22478
EC: 2.3.1.1, 2.7.2.8

[Reactions catalysed]
- Acetyl-CoA + L-Glutamate <=> CoA + N-Acetyl-L-glutamate (R00259)
- ATP + N-Acetyl-L-glutamate <=> ADP + N-Acetyl-L-glutamate 5-phosphate (R02649)

[Pathways]
- Arginine biosynthesis (map00220)
- Metabolic pathways (map01100)
- Biosynthesis of secondary metabolites (map01110)
- 2-Oxocarboxylic acid metabolism (map01210)
- Biosynthesis of amino acids (map01230)

[Modules]
- Ornithine biosynthesis, glutamate => ornithine (M00028)
- Arginine biosynthesis, glutamate => acetylcitrulline => arginine (M00845)

[Functional classification]
- Enzymes > 2. Transferases > 2.3  Acyltransferases > 2.3.1  Transferring groups other than aminoacyl groups > 2.3.1.1  amino-acid N-acetyltransferase
- Enzymes > 2. Transferases > 2.7  Transferring phosphorus-containing groups > 2.7.2  Phosphotransferases with a carboxy group as acceptor > 2.7.2.8  acetylglutamate kinase

[Cross-references]
- COG: COG5630 COG0548
- GO: 0004042 0003991

[References]
- Qu Q et al. A novel bifunctional N-acetylglutamate synthase-kinase from Xanthomonas campestris that is closely related to mammalian N-acetylglutamate synthase. BMC Biochem 8:4 (2007) doi:10.1186/1471-2091-8-4
